Schematic illustrating the mechanism by which TRIM45 regulates cerebral I/R injury by activating NFKB signaling in microglia
TRIM45 causes neuronal damage by aggravating microglia-mediated neuroinflammation upon cerebral ischemia and reperfusion injury. Qian Xia, et al. Exp Mol Med. 2022 Feb;54(2):180-193. PMC8894463, F8

In response to I/R insults, TRIM45 expression levels in microglia are upregulated. TRIM45 increases the K63-linked ubiquitination of TAB2, followed by recruitment of TAK1/TAB1 to TAB2, thus potentiating the phosphorylation and activation of TAK1. TAK1 sequentially activates the NF-κB signaling pathway, leading to the production of proinflammatory cytokines and ultimately enhancing neuroinflammatory injury. The combined effects of these ischemic signaling cascades lead to profound cerebral injury. Thus, TRIM45 ablation might alleviate neuronal injury via the inhibition of excessive microglial activation after ischemic stroke.

Automatic matches of the figure's words to Homo sapiens gene names (unchecked): TAB2, TRIM45, TAB1
Automatic matches of the figure's words to Mus musculus gene names (unchecked): Tab2, Trim45, Tab1
